KdgR - Vibrionales
Vibrionales, RegPrecise 3

Biological process: Pectin and polygalacturonate utlization
Effector: 2-keto-3-deoxygluconate
Regulator family: IclR
Regulator type: Transcription factor
Regulation mode: repressor (activator)
Genomes: Vibrio vulnificus CMCP6 (14 genes); Vibrio parahaemolyticus RIMD 2210633 (12 genes); Photobacterium profundum SS9 (15 genes); Vibrio shilonii AK1 (12 genes)
Most common sites: TTTTAAAATACCTTTTCATAA, TTTTGAAACGTCTTTTCAAAA, TATTGAAACGCTTTTTTATAT, AATTGAACCATCATTTCATTT, TTTTAAAACATCTTTTTATTT, TTTTGAAACATCATTTCAATA

Regulated gene orthologs, most conserved first:
- kduD (2-deoxy-D-gluconate 3-dehydrogenase (EC 1.1.1.125)): 4 of 4 genomes (VV20914, VPA0077, PBPRB1737, VSAK1_20309)
- ygjV (Permease of the major facilitator superfamily): 4 of 4 genomes (VV20913, VPA0078, PBPRB1736, VSAK1_20314)
- spiX (predicted 4-deoxy-L-threo-5-hexosulose-uronate ketol-isomerase (EC 5.3.1.17)): 4 of 4 genomes (VV20911, VPA0080, PBPRB1734, VSAK1_20319)
- kdgR (2-keto-3-deoxygluconate regulator KdgR): 4 of 4 genomes (VV20915, VPA0076, PBPRB1738, VSAK1_20304)
- kdgF (Putative pectin degradation protein): 3 of 4 genomes (VV20912, VPA0079, PBPRB1735)
- kdgK (2-dehydro-3-deoxygluconate kinase (EC 2.7.1.45)): 3 of 4 genomes (VV20905, VPA0082, PBPRB1733)
- eda (2-dehydro-3-deoxyphosphogluconate aldolase (EC 4.1.2.14)): 3 of 4 genomes (VV20904, VPA0083, PBPRB1732)
- kdgM (Oligogalacturonate-specific porin protein KdgM): 2 of 4 genomes (VPA0085, PBPRB1726)
- pelX (Exopolygalacturonate lyase (EC 4.2.2.9)): 2 of 4 genomes (VPA0086, PBPRB1725)
- togX1 (predicted oligogalacturonate transporter): 2 of 4 genomes (VPA0087, PBPRB1723)
- ogl (Oligogalacturonate lyase (EC 4.2.2.6)): 2 of 4 genomes (VPA0088, PBPRB1722)
- togX2 (predicted oligogalacturonate transporter): 2 of 4 genomes (VPA0084, VSAK1_20374)
- kduI (4-deoxy-L-threo-5-hexosulose-uronate ketol-isomerase (EC 5.3.1.17)): 2 of 4 genomes (PBPRB1731, VSAK1_02644)
- oglP (predicted oligogalacturonate TRAP transporter, substrate-binding subunit): 2 of 4 genomes (PBPRB1730, VSAK1_02649)
- oglQ (predicted oligogalacturonate TRAP transporter, small transmembrane subunit): 2 of 4 genomes (PBPRB1729, VSAK1_02654)
- oglM (predicted oligogalacturonate TRAP transporter, large transmembrane subunit): 2 of 4 genomes (PBPRB1728, VSAK1_02659)
- ugl (Unsaturated glucuronyl hydrolase, protein containing a thioredoxin domain): 1 of 4 genomes (VV21092)
- VV21091 (Putative 1,3-beta-galactosyl-N-acetylhexosamine phosphorylase): 1 of 4 genomes (VV21091)
- cslA (Chondroitinase AC precursor (EC 4.2.2.5)): 1 of 4 genomes (VV21090)
- kdgR2 (Transcriptional regulator, IclR family): 1 of 4 genomes (VSAK1_02664)
- VSAK1_20364 (Heparinase II/III-like protein): 1 of 4 genomes (VSAK1_20364)
- VSAK1_20369 (Heparinase II/III-like protein): 1 of 4 genomes (VSAK1_20369)
